Organism: Shewanella oneidensis (strain ATCC 700550 / JCM 31522 / CIP 106686 / LMG 19005 / NCIMB 14063 / MR-1)

Member: Formate--tetrahydrofolate ligase, gene fhs (SO_0560), UniProt Q8EJA7, EC 6.3.4.3
  (6S)-5,6,7,8-tetrahydrofolate + formate + ATP = (6R)-10-formyltetrahydrofolate + ADP + phosphate [RHEA:20221]
  Evidence for the pathway: by sequence model
Member: Bifunctional protein FolD, gene folD (SO_1792), UniProt Q8EG21, EC 1.5.1.5, 3.5.4.9
  (6R)-5,10-methylene-5,6,7,8-tetrahydrofolate + NADP(+) = (6R)-5,10-methenyltetrahydrofolate + NADPH [RHEA:22812]
  (6R)-5,10-methenyltetrahydrofolate + H2O = (6R)-10-formyltetrahydrofolate + H(+) [RHEA:23700]
  Evidence for the pathway: by sequence model
Member: Serine hydroxymethyltransferase, gene glyA (SO_3471), UniProt Q8EBN8, EC 2.1.2.1
  (6R)-5,10-methylene-5,6,7,8-tetrahydrofolate + glycine + H2O = (6S)-5,6,7,8-tetrahydrofolate + L-serine [RHEA:15481]
  Cofactors: pyridoxal 5'-phosphate
  Location: Cytoplasm
  Evidence for the pathway: by sequence model

Pathway: tetrahydrofolate interconversion (one-carbon metabolism) in Shewanella oneidensis (strain ATCC 700550 / JCM 31522 / CIP 106686 / LMG 19005 / NCIMB 14063 / MR-1).
